MNXR199605: reaction in the MetaNetX namespace

Reaction: S-adenosyl-L-homocysteine (MNXM1102167) + PDGT-1 (MNXM1559624) + H(+) (MNXM1) = S-adenosyl-L-methionine (MNXM1363767) + BDGT-1 (MNXM1559621)
Mass and charge balanced.
EC numbers: 2.1.1

The same reaction in each source database:
- MetaCyc RXN-22870: S-adenosyl-L-methionine + BDGT-1 => S-adenosyl-L-homocysteine + PDGT-1 + H+
